(4R)-carveol and (4R)-dihydrocarveol degradation

Source: MetaCyc pathway diagram

Identifier: PWY-5922

Processes:
1. (-)-trans-carveol + oxidized DCPIP => reduced DCPIP + H+ + (-)-carvone
   catalysed by: LimC
2. (-)-cis-carveol + oxidized DCPIP => (-)-carvone + H+ + reduced DCPIP
   catalysed by: LimC
3. A(H2) + (-)-carvone => (+)-dihydrocarvone + A
   catalysed by: carvon reductase
4. NAD+ + (+)-neodihydrocarveol => NADH + (+)-dihydrocarvone + H+
   catalysed by: NAD+-dependent dihydrocarveol dehydrogenase
5. (-)-dihydrocarveol + NAD+ => NADH + H+ + (+)-dihydrocarvone
   catalysed by: NAD+-dependent dihydrocarveol dehydrogenase
6. NADPH + H+ + O2 + (+)-dihydrocarvone => NADP+ + H2O + (4R,7R)-4-isopropenyl-7-methyloxepan-2-one
   catalysed by: monocyclic monoterpene ketone monooxygenase (needs or is activated by FAD) (inhibited by Hg2+, Zn2+)
7. (4R,7R)-4-isopropenyl-7-methyloxepan-2-one + H2O => (3R,6R)-6-hydroxy-3-isopropenylheptanoate + H+
   catalysed by: MlhB (inhibited by 2-bromo-4'-nitroacetophenone)
8. NAD+ + (3R,6R)-6-hydroxy-3-isopropenylheptanoate => (3R)-3-isopropenyl-6-oxoheptanoate + NADH + H+
   catalysed by: 6-hydroxy-3-isopropenylheptanoate dehydrogenase
9. coenzyme A + (3R)-3-isopropenyl-6-oxoheptanoate + ATP => (3R)-3-isopropenyl-6-oxoheptanoyl-CoA + ADP + phosphate
   catalysed by: 3-isopropenyl-6-oxoheptanoyl-CoA synthetase
10. (+)-dihydrocarvone => (+)-isodihydrocarvone
   catalysed by: iso-dihydrocarvone isomerase
11. (+)-neoisodihydrocarveol + NAD+ => NADH + (+)-isodihydrocarvone + H+
   catalysed by: NAD+-dependent dihydrocarveol dehydrogenase
12. (+)-isodihydrocarveol + NAD+ => (+)-isodihydrocarvone + H+ + NADH
   catalysed by: NAD+-dependent dihydrocarveol dehydrogenase
13. NADPH + (+)-isodihydrocarvone + H+ + O2 => H2O + NADP+ + (3S,6R)-6-isopropenyl-3-methyloxepan-2-one
   catalysed by: monocyclic monoterpene ketone monooxygenase (needs or is activated by FAD) (inhibited by Hg2+, Zn2+)
14. (3S,6R)-6-isopropenyl-3-methyloxepan-2-one + H2O => (5R)-6-hydroxy-5-isopropenyl-2-methylhexanoate + H+
   catalysed by: MlhB (inhibited by 2-bromo-4'-nitroacetophenone)
